RBP3 (Homo sapiens): relations recorded in Comparative Toxicogenomics Database

RBP3 is affected by N(alpha)-methyl-L-tryptophan [PMID 31054353]; N-benzyloxycarbonyl-L-leucyl-L-leucyl-L-leucinal [PMID 23486466]; benzo[a]pyrene [PMID 27901495]; malathion [PMID 37047231]; paracetamol [PMID 26690555]; sodium arsenite [PMID 28589171]; triclosan [PMID 30510588]; valproic acid [PMID 29154799].